Olfr392 (MGI:MGI:3030226)
Organism: Mus musculus
Type: Gene Ontology causal activity model

Annotated activities:
- Or1e32 acts causally upstream of or within G protein-coupled receptor signaling pathway [PMID 14611657]
- Or1e32 acts causally upstream of or within sensory perception of smell [PMID 14611657]
- Or1e32 has olfactory receptor activity [PMID 14611657]
Other statements:
- Or1e32 (located in membrane) [PMID 14611657]